Acetaminophen (part 10 of 20)
Mus musculus, Comparative Toxicogenomics Database, MeSH D000082

- IL6 protein affects the reaction [Acetaminophen results in increased expression of IL11 mRNA] (PMID 12705907)
- [Clofibrate co-treated with Acetaminophen] affects the expression of IL11RA1 mRNA (PMID 17585979)
- PPARA affects the reaction [[Clofibrate co-treated with Acetaminophen] affects the expression of IL11RA1 mRNA] (PMID 17585979)
- [IL33 protein affects the susceptibility to Acetaminophen] which affects the expression of IL12A mRNA (PMID 33887374)
- MST1R protein affects the reaction [Acetaminophen results in increased expression of IL12B mRNA] (PMID 22575169)
- IL13 gene mutant form results in increased susceptibility to Acetaminophen (PMID 22107450)
- IL13 protein results in decreased susceptibility to Acetaminophen (PMID 17439248)
- [celastrol co-treated with coomassie Brilliant Blue] inhibits the reaction [Acetaminophen results in increased expression of IL17A protein] (PMID 28435131)
- Aspirin inhibits the reaction [Acetaminophen results in increased expression of IL18 mRNA] (PMID 19164858)
- Plant Preparations inhibits the reaction [Acetaminophen results in increased expression of IL18 mRNA] (PMID 20102673)
- Plant Preparations inhibits the reaction [Acetaminophen results in increased expression of IL18 protein] (PMID 20102673)
- TNFRSF1A protein promotes the reaction [Acetaminophen results in increased expression of IL1A mRNA] (PMID 14557383)
- 3-(4-chlorophenyl)-3-(2-(dimethylamino)ethyl)isochroman-1-one inhibits the reaction [SB 657510 inhibits the reaction [Acetaminophen results in increased expression of IL1B mRNA]] (PMID 26176337)
- (4-(((2-(3-fluoro-4-(trifluoromethyl)phenyl)-4-methyl-1,3-thiazol-5-yl)methyl)sulfanyl)-2-methylphenoxy)acetic acid inhibits the reaction [Acetaminophen results in increased expression of and results in increased cleavage of IL1B protein] (PMID 39617257)
- (4-(((2-(3-fluoro-4-(trifluoromethyl)phenyl)-4-methyl-1,3-thiazol-5-yl)methyl)sulfanyl)-2-methylphenoxy)acetic acid inhibits the reaction [Acetaminophen results in increased expression of IL1B mRNA] (PMID 39617257)
- 4-(4-(3-(pyridin-2-yl)-1H-pyrazol-4-yl)pyridin-2-yl)-N-(tetrahydro-2H-pyran-4-yl)benzamide inhibits the reaction [Acetaminophen results in increased expression of and results in increased secretion of IL1B protein] (PMID 31132129)
- Acetaminophen results in increased expression of and results in increased cleavage of IL1B protein (PMID 33021112, 39617257)
- Acetaminophen results in increased expression of and results in increased secretion of IL1B protein (PMID 28687253, 31132129)
- Acetylcysteine inhibits the reaction [Acetaminophen results in increased expression of IL1B protein] (PMID 37458150)
- allicin inhibits the reaction [Acetaminophen results in increased expression of IL1B protein] (PMID 32040233)
- amlexanox inhibits the reaction [Acetaminophen results in increased expression of IL1B mRNA] (PMID 31697998)
- Aspirin inhibits the reaction [Acetaminophen results in increased expression of IL1B mRNA] (PMID 19164858)
- Aspirin inhibits the reaction [Acetaminophen results in increased expression of IL1B protein] (PMID 19164858)
- caffeic acid inhibits the reaction [Acetaminophen results in increased expression of IL1B protein] (PMID 27720869)
- Chlorogenic Acid inhibits the reaction [Acetaminophen results in increased expression of IL1B mRNA] (PMID 26079055)
- Chlorogenic Acid inhibits the reaction [Acetaminophen results in increased secretion of IL1B protein] (PMID 26079055)
- Endotoxins promotes the reaction [Acetaminophen results in increased expression of IL1B mRNA] (PMID 20500806)
- Endotoxins promotes the reaction [Acetaminophen results in increased expression of IL1B protein] (PMID 20500806)
- Farnesol inhibits the reaction [Acetaminophen results in increased expression of IL1B protein] (PMID 37458150)
- fasudil inhibits the reaction [Acetaminophen results in increased expression of IL1B protein] (PMID 34078832)
- [IL33 protein affects the susceptibility to Acetaminophen] which affects the expression of IL1B protein (PMID 33887374)
- Ketamine inhibits the reaction [Acetaminophen results in increased expression of IL1B protein] (PMID 37491939)
- MST1R protein affects the reaction [Acetaminophen results in increased expression of IL1B mRNA] (PMID 22575169)
- naringin inhibits the reaction [Acetaminophen results in increased expression of IL1B mRNA] (PMID 35166444, 35179299)
- necrostatin-1 inhibits the reaction [Acetaminophen results in increased expression of and results in increased cleavage of IL1B protein] (PMID 33021112)
- nuciferine inhibits the reaction [Acetaminophen results in increased expression of IL1B mRNA] (PMID 37107324)
- PANX1 protein modified form affects the reaction [Acetaminophen affects the expression of IL1B protein] (PMID 27826632)
- Peptides inhibits the reaction [Acetaminophen results in increased expression of IL1B protein] (PMID 28687253)
- Plant Extracts inhibits the reaction [Acetaminophen results in increased expression of IL1B protein] (PMID 32677766)
- PTGES2 protein affects the reaction [Acetaminophen results in increased expression of IL1B mRNA] (PMID 31444509)
- PTGES2 protein promotes the reaction [Acetaminophen results in increased expression of IL1B protein] (PMID 31444509)
- Rotenone inhibits the reaction [Acetaminophen results in increased expression of IL1B mRNA] (PMID 30099449)
- sappanone A inhibits the reaction [Acetaminophen results in increased expression of IL1B mRNA] (PMID 36126895)
- SB 657510 inhibits the reaction [Acetaminophen results in increased expression of IL1B mRNA] (PMID 26176337)
- SESN2 protein inhibits the reaction [Acetaminophen results in increased expression of IL1B mRNA] (PMID 28209544)
- SESN2 protein inhibits the reaction [Acetaminophen results in increased secretion of IL1B protein] (PMID 28209544)
- SLC10A1 protein promotes the reaction [Acetaminophen results in increased expression of IL1B mRNA] (PMID 39947258)
- sodium boranocarbonate inhibits the reaction [Acetaminophen results in increased expression of IL1B mRNA] (PMID 30273691)
- TLR9 protein affects the reaction [Acetaminophen results in increased expression of IL1B mRNA] (PMID 19164858)
- TNFRSF1A protein promotes the reaction [Acetaminophen results in increased expression of IL1B mRNA] (PMID 14550746, 14557383)
- IL1R1 protein affects the metabolism of Acetaminophen (PMID 19002106)
- IL1R1 protein results in increased susceptibility to Acetaminophen (PMID 19002106)
- PANX1 gene mutant form promotes the reaction [Acetaminophen results in increased expression of IL1R1 mRNA] (PMID 29246445)
- [Acetaminophen co-treated with IL22 protein] results in increased expression of SERPINA3C mRNA (PMID 23375450)
- [Acetaminophen co-treated with IL22 protein] results in increased expression of SOCS3 mRNA (PMID 23375450)
- IL22 protein inhibits the reaction [Acetaminophen results in increased expression of TNF mRNA] (PMID 23375450)
- IL22 protein inhibits the reaction [Acetaminophen results in increased expression of TNF protein] (PMID 23375450)
- IL22 protein promotes the reaction [Acetaminophen results in increased expression of LCN2 mRNA] (PMID 23375450)
- PANX1 gene mutant form inhibits the reaction [Acetaminophen results in increased expression of IL22RA1 mRNA] (PMID 29246445)
- [celastrol co-treated with coomassie Brilliant Blue] inhibits the reaction [Acetaminophen results in increased expression of IL23A protein] (PMID 28435131)
- coomassie Brilliant Blue inhibits the reaction [Acetaminophen results in increased expression of IL23A protein] (PMID 28435131)
- IL33 protein affects the susceptibility to Acetaminophen (PMID 33887374)
- [IL33 protein affects the susceptibility to Acetaminophen] which affects the expression of IL6 mRNA (PMID 33887374)
- [IL33 protein affects the susceptibility to Acetaminophen] which affects the expression of IL6 protein (PMID 33887374)
- [IL33 protein affects the susceptibility to Acetaminophen] which affects the expression of TNF mRNA (PMID 33887374)
- [IL33 protein affects the susceptibility to Acetaminophen] which affects the expression of TNF protein (PMID 33887374)
- IL4 gene mutant form promotes the reaction [Acetaminophen results in increased phosphorylation of MAPK8 protein] (PMID 22107450)
- IL4 gene mutant form promotes the reaction [Acetaminophen results in increased phosphorylation of MAPK9 protein] (PMID 22107450)
- IL4 gene mutant form results in increased susceptibility to Acetaminophen (PMID 22107450)
- [IL4 gene mutant form results in increased susceptibility to Acetaminophen] which affects the activity of NFE2L2 protein (PMID 22107450)
- [IL4 gene mutant form results in increased susceptibility to Acetaminophen] which results in decreased abundance of Glutathione (PMID 22107450)
- IL4 protein affects the susceptibility to Acetaminophen (PMID 17305405)
- IL6 protein affects the reaction [IL4 protein affects the susceptibility to Acetaminophen] (PMID 17305405)
- Acetaminophen affects the expression of and affects the secretion of IL6 protein (PMID 27826632)
- [[Acetaminophen results in increased activity of NFKBIB protein] which affects the localization of and results in increased activity of NFKB1 protein] which results in increased expression of IL6 mRNA (PMID 34726736)
- [[Acetaminophen results in increased activity of NFKBIB protein] which affects the localization of and results in increased activity of RELA protein] which results in increased expression of IL6 mRNA (PMID 34726736)
- Acetylcysteine inhibits the reaction [Acetaminophen results in increased expression of IL6 mRNA] (PMID 37458150)
- allyl methyl disulfide inhibits the reaction [Acetaminophen results in increased expression of IL6 protein] (PMID 26969520)
- amlexanox inhibits the reaction [Acetaminophen results in increased expression of IL6 mRNA] (PMID 31697998)
- Biflavonoids inhibits the reaction [Acetaminophen results in increased secretion of IL6 protein] (PMID 27161652)
- caffeic acid inhibits the reaction [Acetaminophen results in increased expression of IL6 protein] (PMID 27720869)
- Carnosine inhibits the reaction [Acetaminophen results in increased expression of IL6 protein] (PMID 19799668)
- Chlorogenic Acid inhibits the reaction [Acetaminophen results in increased expression of IL6 mRNA] (PMID 26079055)
- Chlorogenic Acid inhibits the reaction [Acetaminophen results in increased secretion of IL6 protein] (PMID 26079055)
- cobra venom factor inhibits the reaction [Acetaminophen results in increased expression of IL6 mRNA] (PMID 22319198)
- Endotoxins promotes the reaction [Acetaminophen results in increased expression of IL6 mRNA] (PMID 20500806)
- Endotoxins promotes the reaction [Acetaminophen results in increased expression of IL6 protein] (PMID 20500806)
- Farnesol inhibits the reaction [Acetaminophen results in increased expression of IL6 mRNA] (PMID 37458150)
- fasudil inhibits the reaction [Acetaminophen results in increased expression of IL6 protein] (PMID 34078832)
- IL6 protein affects the reaction [Acetaminophen results in increased expression of LIF mRNA] (PMID 12705907)
- IL6 protein affects the reaction [Acetaminophen results in increased expression of OSM mRNA] (PMID 12705907)
- IL6 protein affects the susceptibility to Acetaminophen (PMID 17305405)
- IL6 protein results in decreased susceptibility to Acetaminophen (PMID 12705907)
- Ketamine inhibits the reaction [Acetaminophen results in increased expression of IL6 protein] (PMID 37491939)
- magnolin inhibits the reaction [Acetaminophen results in increased expression of IL6 protein] (PMID 39952301)
- naringin inhibits the reaction [Acetaminophen results in increased expression of IL6 mRNA] (PMID 35166444, 35179299)
- nuciferine inhibits the reaction [Acetaminophen results in increased expression of IL6 mRNA] (PMID 37107324)
- [Ozone co-treated with Acetaminophen] results in increased expression of IL6 protein (PMID 20123758)
- Ozone inhibits the reaction [Acetaminophen results in increased expression of IL6 mRNA] (PMID 20123758)
- P2RX1 protein affects the reaction [Acetaminophen results in increased expression of IL6 mRNA] (PMID 37046119)
- P2RX1 protein affects the reaction [Acetaminophen results in increased expression of IL6 protein] (PMID 37046119)
- PANX1 protein modified form affects the reaction [Acetaminophen affects the expression of and affects the secretion of IL6 protein] (PMID 27826632)
- Plant Extracts inhibits the reaction [Acetaminophen results in increased expression of IL6 protein] (PMID 32677766)
- PTGES2 protein promotes the reaction [Acetaminophen results in increased expression of IL6 mRNA] (PMID 31444509)
- Resveratrol promotes the reaction [Acetaminophen results in increased expression of IL6 mRNA] (PMID 19014921)
- Rotenone inhibits the reaction [Acetaminophen results in increased expression of IL6 mRNA] (PMID 30099449)
- S100A9 protein promotes the reaction [Acetaminophen results in increased expression of IL6 mRNA] (PMID 12051698)
- saikosaponin D inhibits the reaction [Acetaminophen results in increased expression of IL6 mRNA] (PMID 25265579)
- SESN2 protein inhibits the reaction [Acetaminophen results in increased expression of IL6 mRNA] (PMID 28209544)
- SESN2 protein inhibits the reaction [Acetaminophen results in increased secretion of IL6 protein] (PMID 28209544)
- SLC10A1 protein promotes the reaction [Acetaminophen results in increased expression of IL6 mRNA] (PMID 39947258)
- TNFRSF1A protein promotes the reaction [Acetaminophen results in increased expression of IL6 mRNA] (PMID 14557383)
- vadimezan affects the reaction [P2RX1 protein affects the reaction [Acetaminophen results in increased expression of IL6 mRNA]] (PMID 37046119)
- vadimezan affects the reaction [P2RX1 protein affects the reaction [Acetaminophen results in increased expression of IL6 protein]] (PMID 37046119)
- [Clofibrate co-treated with Acetaminophen] affects the expression of ILF2 mRNA (PMID 17585979)
- PPARA affects the reaction [[Clofibrate co-treated with Acetaminophen] affects the expression of ILF2 mRNA] (PMID 17585979)
- [Clofibrate co-treated with Acetaminophen] affects the expression of ILVBL mRNA (PMID 17585979)
- PPARA affects the reaction [[Clofibrate co-treated with Acetaminophen] affects the expression of ILVBL mRNA] (PMID 17585979)
- [Clofibrate co-treated with Acetaminophen] affects the expression of IMP3 mRNA (PMID 17585979)
- PPARA affects the reaction [[Clofibrate co-treated with Acetaminophen] affects the expression of IMP3 mRNA] (PMID 17585979)
- [Clofibrate co-treated with Acetaminophen] affects the expression of INA mRNA (PMID 17585979)
- PPARA affects the reaction [[Clofibrate co-treated with Acetaminophen] affects the expression of INA mRNA] (PMID 17585979)
- [Clofibrate co-treated with Acetaminophen] affects the expression of INCA1 mRNA (PMID 17585979)
- PPARA affects the reaction [[Clofibrate co-treated with Acetaminophen] affects the expression of INCA1 mRNA] (PMID 17585979)
- [Clofibrate co-treated with Acetaminophen] affects the expression of INMT mRNA (PMID 17585979)
- PANX1 gene mutant form inhibits the reaction [Acetaminophen results in decreased expression of INMT mRNA] (PMID 29246445)
- PPARA affects the reaction [[Clofibrate co-treated with Acetaminophen] affects the expression of INMT mRNA] (PMID 17585979)
- [Clofibrate co-treated with Acetaminophen] affects the expression of INO80E mRNA (PMID 17585979)
- PPARA affects the reaction [[Clofibrate co-treated with Acetaminophen] affects the expression of INO80E mRNA] (PMID 17585979)
- [Clofibrate co-treated with Acetaminophen] affects the expression of INSRR mRNA (PMID 17585979)
- PPARA affects the reaction [[Clofibrate co-treated with Acetaminophen] affects the expression of INSRR mRNA] (PMID 17585979)
- [Clofibrate co-treated with Acetaminophen] affects the expression of IPO8 mRNA (PMID 17585979)
- PPARA affects the reaction [[Clofibrate co-treated with Acetaminophen] affects the expression of IPO8 mRNA] (PMID 17585979)
- PANX1 gene mutant form inhibits the reaction [Acetaminophen results in increased expression of IQGAP1 mRNA] (PMID 29246445)
- [Clofibrate co-treated with Acetaminophen] affects the expression of IRF5 mRNA (PMID 17585979)
- PPARA affects the reaction [[Clofibrate co-treated with Acetaminophen] affects the expression of IRF5 mRNA] (PMID 17585979)
- [Clofibrate co-treated with Acetaminophen] affects the expression of IRF6 mRNA (PMID 17585979)
- PPARA affects the reaction [[Clofibrate co-treated with Acetaminophen] affects the expression of IRF6 mRNA] (PMID 17585979)
- [Clofibrate co-treated with Acetaminophen] affects the expression of IRF9 mRNA (PMID 17585979)
- PPARA affects the reaction [[Clofibrate co-treated with Acetaminophen] affects the expression of IRF9 mRNA] (PMID 17585979)
- [Clofibrate co-treated with Acetaminophen] affects the expression of ISG15 mRNA (PMID 17585979)
- PPARA affects the reaction [[Clofibrate co-treated with Acetaminophen] affects the expression of ISG15 mRNA] (PMID 17585979)
- [Clofibrate co-treated with Acetaminophen] affects the expression of ISOC1 mRNA (PMID 17585979)
- PPARA affects the reaction [[Clofibrate co-treated with Acetaminophen] affects the expression of ISOC1 mRNA] (PMID 17585979)
- PANX1 gene mutant form inhibits the reaction [Acetaminophen results in decreased expression of ISOC2A mRNA] (PMID 29246445)
- [Clofibrate co-treated with Acetaminophen] affects the expression of ITGB2L mRNA (PMID 17585979)
- PPARA affects the reaction [[Clofibrate co-treated with Acetaminophen] affects the expression of ITGB2L mRNA] (PMID 17585979)
- [Clofibrate co-treated with Acetaminophen] affects the expression of ITIH1 mRNA (PMID 17585979)
- PPARA affects the reaction [[Clofibrate co-treated with Acetaminophen] affects the expression of ITIH1 mRNA] (PMID 17585979)
- [Clofibrate co-treated with Acetaminophen] affects the expression of ITIH2 mRNA (PMID 17585979)
- PPARA affects the reaction [[Clofibrate co-treated with Acetaminophen] affects the expression of ITIH2 mRNA] (PMID 17585979)
- [Clofibrate co-treated with Acetaminophen] affects the expression of ITIH4 mRNA (PMID 17585979)
- PPARA affects the reaction [[Clofibrate co-treated with Acetaminophen] affects the expression of ITIH4 mRNA] (PMID 17585979)
- [Clofibrate co-treated with Acetaminophen] affects the expression of JKAMP mRNA (PMID 17585979)
- PPARA affects the reaction [[Clofibrate co-treated with Acetaminophen] affects the expression of JKAMP mRNA] (PMID 17585979)
- [Clofibrate co-treated with Acetaminophen] affects the expression of JMJD8 mRNA (PMID 17585979)
- PPARA affects the reaction [[Clofibrate co-treated with Acetaminophen] affects the expression of JMJD8 mRNA] (PMID 17585979)
- [Clofibrate co-treated with Acetaminophen] affects the expression of JPH3 mRNA (PMID 17585979)
- PPARA affects the reaction [[Clofibrate co-treated with Acetaminophen] affects the expression of JPH3 mRNA] (PMID 17585979)
- PANX1 gene mutant form inhibits the reaction [Acetaminophen results in increased expression of JPT2 mRNA] (PMID 29246445)
- Acetaminophen promotes the reaction [TNF protein results in increased expression of JUN mRNA] (PMID 12774022)
- [Clofibrate co-treated with Acetaminophen] affects the expression of JUN mRNA (PMID 17585979)
- MAP3K5 protein affects the reaction [Acetaminophen results in increased expression of JUN mRNA] (PMID 18700144)
- naringin inhibits the reaction [Acetaminophen results in increased expression of JUN protein] (PMID 35166444)
- NFE2L2 protein promotes the reaction [naringin inhibits the reaction [Acetaminophen results in increased expression of JUN protein]] (PMID 35166444)
- O(2)-vinyl-1-(pyrrolidin-1-yl)diazen-1-ium-1,2-diolate inhibits the reaction [Acetaminophen results in increased expression of JUN mRNA] (PMID 12540782)
- PPARA affects the reaction [[Clofibrate co-treated with Acetaminophen] affects the expression of JUN mRNA] (PMID 17585979)
- saikosaponin D inhibits the reaction [Acetaminophen results in increased expression of JUN mRNA] (PMID 25265579)
- SLC10A1 protein promotes the reaction [Acetaminophen results in increased expression of JUN protein] (PMID 39947258)
- [Clofibrate co-treated with Acetaminophen] affects the expression of JUNB mRNA (PMID 17585979)
- PPARA affects the reaction [[Clofibrate co-treated with Acetaminophen] affects the expression of JUNB mRNA] (PMID 17585979)
- [Clofibrate co-treated with Acetaminophen] affects the expression of KCNA3 mRNA (PMID 17585979)
- PPARA affects the reaction [[Clofibrate co-treated with Acetaminophen] affects the expression of KCNA3 mRNA] (PMID 17585979)
- [Clofibrate co-treated with Acetaminophen] affects the expression of KCNJ2 mRNA (PMID 17585979)
- PPARA affects the reaction [[Clofibrate co-treated with Acetaminophen] affects the expression of KCNJ2 mRNA] (PMID 17585979)
- MAP3K5 protein affects the reaction [Acetaminophen results in increased expression of KDM3A mRNA] (PMID 18700144)
- [Clofibrate co-treated with Acetaminophen] affects the expression of KDM3B mRNA (PMID 17585979)
- PPARA affects the reaction [[Clofibrate co-treated with Acetaminophen] affects the expression of KDM3B mRNA] (PMID 17585979)
- [Clofibrate co-treated with Acetaminophen] affects the expression of KDR mRNA (PMID 17585979)
- PPARA affects the reaction [[Clofibrate co-treated with Acetaminophen] affects the expression of KDR mRNA] (PMID 17585979)
- KEAP1 gene mutant form results in decreased susceptibility to Acetaminophen (PMID 16293230, 25499718)
- KEAP1 protein affects the glucuronidation of Acetaminophen (PMID 19246624)
- KEAP1 protein affects the glutathionylation of Acetaminophen (PMID 19246624)
- KEAP1 protein affects the sulfation of Acetaminophen (PMID 19246624)
- KEAP1 results in increased susceptibility to Acetaminophen (PMID 20404090)
- Niacinamide inhibits the reaction [Acetaminophen results in increased expression of KEAP1 protein] (PMID 33949241)
- [Clofibrate co-treated with Acetaminophen] affects the expression of KEG1 mRNA (PMID 17585979)
- PPARA affects the reaction [[Clofibrate co-treated with Acetaminophen] affects the expression of KEG1 mRNA] (PMID 17585979)
- PANX1 gene mutant form inhibits the reaction [Acetaminophen results in decreased expression of KHK mRNA] (PMID 29246445)
- [Clofibrate co-treated with Acetaminophen] affects the expression of KIF20A mRNA (PMID 17585979)
- PPARA affects the reaction [[Clofibrate co-treated with Acetaminophen] affects the expression of KIF20A mRNA] (PMID 17585979)
- [Clofibrate co-treated with Acetaminophen] affects the expression of KIF23 mRNA (PMID 17585979)
- PPARA affects the reaction [[Clofibrate co-treated with Acetaminophen] affects the expression of KIF23 mRNA] (PMID 17585979)
- [Clofibrate co-treated with Acetaminophen] affects the expression of KIF2A mRNA (PMID 17585979)
- PPARA affects the reaction [[Clofibrate co-treated with Acetaminophen] affects the expression of KIF2A mRNA] (PMID 17585979)
- KITL protein results in decreased susceptibility to Acetaminophen (PMID 12594235, 18467506)
- [Clofibrate co-treated with Acetaminophen] affects the expression of KLF13 mRNA (PMID 17585979)
- PPARA affects the reaction [[Clofibrate co-treated with Acetaminophen] affects the expression of KLF13 mRNA] (PMID 17585979)
- [Clofibrate co-treated with Acetaminophen] affects the expression of KLF3 mRNA (PMID 17585979)
- PPARA affects the reaction [[Clofibrate co-treated with Acetaminophen] affects the expression of KLF3 mRNA] (PMID 17585979)
- [Clofibrate co-treated with Acetaminophen] affects the expression of KLF6 mRNA (PMID 17585979)
- PANX1 gene mutant form promotes the reaction [Acetaminophen results in increased expression of KLF6 mRNA] (PMID 29246445)
- PPARA affects the reaction [[Clofibrate co-treated with Acetaminophen] affects the expression of KLF6 mRNA] (PMID 17585979)
- [Clofibrate co-treated with Acetaminophen] affects the expression of KLK4 mRNA (PMID 17585979)
- PPARA affects the reaction [[Clofibrate co-treated with Acetaminophen] affects the expression of KLK4 mRNA] (PMID 17585979)
- [Clofibrate co-treated with Acetaminophen] affects the expression of KLRA12 mRNA (PMID 17585979)
- PPARA affects the reaction [[Clofibrate co-treated with Acetaminophen] affects the expression of KLRA12 mRNA] (PMID 17585979)
- KLRB1C protein results in increased susceptibility to Acetaminophen (PMID 15578514)
- dioscin inhibits the reaction [Acetaminophen results in increased expression of KRT18 protein] (PMID 22939915)
- [Clofibrate co-treated with Acetaminophen] affects the expression of KRT2 mRNA (PMID 17585979)
- PPARA affects the reaction [[Clofibrate co-treated with Acetaminophen] affects the expression of KRT2 mRNA] (PMID 17585979)
- [Clofibrate co-treated with Acetaminophen] affects the expression of KRT33B mRNA (PMID 17585979)
- PPARA affects the reaction [[Clofibrate co-treated with Acetaminophen] affects the expression of KRT33B mRNA] (PMID 17585979)
- [Clofibrate co-treated with Acetaminophen] affects the expression of KRT36 mRNA (PMID 17585979)
- PPARA affects the reaction [[Clofibrate co-treated with Acetaminophen] affects the expression of KRT36 mRNA] (PMID 17585979)
- [Clofibrate co-treated with Acetaminophen] affects the expression of KRT4 mRNA (PMID 17585979)
- PPARA affects the reaction [[Clofibrate co-treated with Acetaminophen] affects the expression of KRT4 mRNA] (PMID 17585979)
- [Clofibrate co-treated with Acetaminophen] affects the expression of KRT8 mRNA (PMID 17585979)
- PPARA affects the reaction [[Clofibrate co-treated with Acetaminophen] affects the expression of KRT8 mRNA] (PMID 17585979)
- [Clofibrate co-treated with Acetaminophen] affects the expression of KRTCAP2 mRNA (PMID 17585979)
- PPARA affects the reaction [[Clofibrate co-treated with Acetaminophen] affects the expression of KRTCAP2 mRNA] (PMID 17585979)
- [Clofibrate co-treated with Acetaminophen] affects the expression of LAMB3 mRNA (PMID 17585979)
- PPARA affects the reaction [[Clofibrate co-treated with Acetaminophen] affects the expression of LAMB3 mRNA] (PMID 17585979)
- [Clofibrate co-treated with Acetaminophen] affects the expression of LANCL1 mRNA (PMID 17585979)
- PPARA affects the reaction [[Clofibrate co-treated with Acetaminophen] affects the expression of LANCL1 mRNA] (PMID 17585979)
- [Clofibrate co-treated with Acetaminophen] affects the expression of LARP7 mRNA (PMID 17585979)
- PPARA affects the reaction [[Clofibrate co-treated with Acetaminophen] affects the expression of LARP7 mRNA] (PMID 17585979)
- LBP protein results in increased susceptibility to Acetaminophen (PMID 15619225)
- [Clofibrate co-treated with Acetaminophen] affects the expression of LBR mRNA (PMID 17585979)
- PPARA affects the reaction [[Clofibrate co-treated with Acetaminophen] affects the expression of LBR mRNA] (PMID 17585979)
- [Clofibrate co-treated with Acetaminophen] affects the expression of LCAT mRNA (PMID 17585979)
- PPARA affects the reaction [[Clofibrate co-treated with Acetaminophen] affects the expression of LCAT mRNA] (PMID 17585979)
- acetyl-aspartyl-glutamyl-valyl-aspartal inhibits the reaction [Acetaminophen results in increased expression of LCN2 protein] (PMID 38042273)
- Fomepizole inhibits the reaction [Acetaminophen results in increased expression of LCN2 protein] (PMID 38042273)
- LGALS3 protein affects the reaction [Acetaminophen results in increased expression of LCN2 mRNA] (PMID 22461450)
- PANX1 gene mutant form inhibits the reaction [Acetaminophen results in increased expression of LCN2 mRNA] (PMID 29246445)
- Rotenone inhibits the reaction [Acetaminophen results in increased expression of LCN2 mRNA] (PMID 30099449)
- Rotenone inhibits the reaction [Acetaminophen results in increased expression of LCN2 protein] (PMID 30099449)
- PANX1 gene mutant form inhibits the reaction [Acetaminophen results in increased expression of LECT2 mRNA] (PMID 29246445)
- YAP1 gene mutant form promotes the reaction [Acetaminophen results in increased expression of LECT2 mRNA] (PMID 34546377)
- [Clofibrate co-treated with Acetaminophen] affects the expression of LEMD2 mRNA (PMID 17585979)
- PPARA affects the reaction [[Clofibrate co-treated with Acetaminophen] affects the expression of LEMD2 mRNA] (PMID 17585979)
- [Clofibrate co-treated with Acetaminophen] affects the expression of LEP mRNA (PMID 17585979)
- PPARA affects the reaction [[Clofibrate co-treated with Acetaminophen] affects the expression of LEP mRNA] (PMID 17585979)
- PANX1 gene mutant form inhibits the reaction [Acetaminophen results in decreased expression of LEPR mRNA] (PMID 29246445)
- LGALS3 protein affects the reaction [Acetaminophen results in increased expression of MMP9 mRNA] (PMID 22461450)
- LGALS3 protein affects the reaction [Acetaminophen results in increased expression of NOS2 protein] (PMID 22461450)
- LGALS3 protein affects the reaction [Acetaminophen results in increased expression of SLC3A2 mRNA] (PMID 22461450)
- LGALS3 protein affects the reaction [Acetaminophen results in increased expression of TNFRSF1A mRNA] (PMID 22461450)
- LGALS3 protein affects the susceptibility to Acetaminophen (PMID 22461450)
- TNFRSF1A protein affects the reaction [Acetaminophen results in increased expression of LGALS3 mRNA] (PMID 22461450)
- [Clofibrate co-treated with Acetaminophen] affects the expression of LHB mRNA (PMID 17585979)
- PPARA affects the reaction [[Clofibrate co-treated with Acetaminophen] affects the expression of LHB mRNA] (PMID 17585979)
- [Clofibrate co-treated with Acetaminophen] affects the expression of LIFR mRNA (PMID 17585979)
- PPARA affects the reaction [[Clofibrate co-treated with Acetaminophen] affects the expression of LIFR mRNA] (PMID 17585979)
- O(2)-vinyl-1-(pyrrolidin-1-yl)diazen-1-ium-1,2-diolate inhibits the reaction [Acetaminophen results in increased expression of LIG1 mRNA] (PMID 12540782)
